lgals3b (ZFIN:ZDB-GENE-030131-4324)
GO-CAM causal activity model. Organism: Danio rerio.

Annotated activities:
- lgals3b has galactoside binding [sequence similarity: PMID 14693912]